One subsystem of Rienksma2014 - Genome-scale constraint-based metabolic model of M.tuberculosis (BioModels MODEL1411110000), a genome-scale metabolic model of Mycobacterium tuberculosis: 21 reactions and 29 genes.

reaction | equation | compartment | EC | gene rule | PMID
R00754 | H+ + NADH + Acetaldehyde ⇌ NAD+ + Ethanol | cytoplasm | 1.1.1.1 | Rv1862 or Rv1530 or Rv0162c or Rv0761c | -
R00746 | H+ + NADPH + Acetaldehyde ⇌ NADP+ + Ethanol | cytoplasm | 1.1.1.2 | Rv3045 | -
R00710 | H2O + NAD+ + Acetaldehyde → H+ + NADH + Acetate | cytoplasm | 1.2.1.3, 1.2.1.-, 1.2.1.- | Rv0458 or Rv0147 or Rv0768 | -
R02185 | D-Glucose + Polyphosphate → D-Glucose 6-phosphate | cytoplasm | 2.7.1.63 | Rv2702 | -
R00771 | D-Glucose 6-phosphate ⇌ D-Fructose 6-phosphate | cytoplasm | 5.3.1.9 | Rv0946c | -
R00756 | ATP + D-Fructose 6-phosphate → ADP + D-Fructose 1,6-bisphosphate | cytoplasm | 2.7.1.11 | Rv3010c | -
R01070 | D-Fructose 1,6-bisphosphate ⇌ D-Glyceraldehyde 3-phosphate + Glycerone phosphate | cytoplasm | 4.1.2.13 | Rv0363c | -
R01015 | Glycerone phosphate ⇌ D-Glyceraldehyde 3-phosphate | cytoplasm | 5.3.1.1 | Rv1438 | -
R01061 | Orthophosphate + NAD+ + D-Glyceraldehyde 3-phosphate ⇌ H+ + NADH + 3-Phospho-D-glyceroyl phosphate | cytoplasm | 1.2.1.12 | Rv1436 | -
R01512 | ADP + 3-Phospho-D-glyceroyl phosphate ⇌ ATP + 3-Phospho-D-glycerate | cytoplasm | 2.7.2.3 | Rv1437 | -
R01518 | 3-Phospho-D-glycerate ⇌ 2-Phospho-D-glycerate | cytoplasm | 5.4.2.1 | Rv3214 or Rv0489 | -
R00658 | 2-Phospho-D-glycerate ⇌ H2O + Phosphoenolpyruvate | cytoplasm | 4.2.1.11 | Rv1023 | -
R00431 | CO2 + Phosphoenolpyruvate + GDP → GTP + Oxaloacetate | cytoplasm | 4.1.1.32 | Rv0211 | -
R00200 | ADP + Phosphoenolpyruvate → ATP + Pyruvate | cytoplasm | 2.7.1.40 | Rv1617 | -
ACEE | Pyruvate + Lipoamide → CO2 + S-Acetyldihydrolipoamide | cytoplasm | 1.2.4.1 | Rv2241 | -
DLAT | CoA + S-Acetyldihydrolipoamide ⇌ Acetyl-CoA + Dihydrolipoamide | cytoplasm | 2.3.1.12 | Rv2215 or Rv2495c | -
R01698 | NAD+ + Dihydrolipoamide ⇌ H+ + NADH + Lipoamide | cytoplasm | 1.8.1.4 | Rv0462 | -
R00206 | ATP + Orthophosphate + Pyruvate → Phosphoenolpyruvate + Diphosphate + AMP | cytoplasm | 2.7.9.1 | Rv1127c | -
R04780 | H2O + D-Fructose 1,6-bisphosphate → Orthophosphate + D-Fructose 6-phosphate | cytoplasm | 3.1.3.11 | Rv1099c or Rv2131c | -
R00959 | D-Glucose 6-phosphate ⇌ D-Glucose 1-phosphate | cytoplasm | 5.4.2.2 | Rv3068c | -
R00299 | ATP + D-Glucose → ADP + D-Glucose 6-phosphate | cytoplasm | 2.7.1.- | Rv2702 or Rv0650 | -

Subsystem: Glycolysis / Gluconeogenesis